MNXR149697: 2-chloro-2,5-dihydro-5-oxofuran-2-acetate lyase (decyclizing)

Reaction: H(+) (MNXM1) + (2E,4Z)-2-chloromuconate (MNXM735967) = trans-4-carboxymethylenebut-2-en-4-olide (MNXM732408) + chloride (MNXM735978)
Mass and charge balanced.
EC numbers: 5.5.1.7 (chloromuconate cycloisomerase)

The same reaction in each source database:
- KEGG R06840 (2-chloro-2,5-dihydro-5-oxofuran-2-acetate lyase (decyclizing)): 2-Chloro-cis,cis-muconate <=> trans-4-Carboxymethylenebut-2-en-4-olide + Hydrochloric acid
